Pathway figure: Cellular senescence signaling pathways
Paper: Cellular senescence in ischemia/reperfusion injury. Chaojin Chen, et al. Cell Death Discov. 2022;8:420. PMC9576687, F2
Automatic matches of the figure's words to Homo sapiens gene names (unchecked): ATR, ATM, MYC

Caption: The internal mechanism that leads to cellular senescence varies depending on the triggers and context. Several pathways contribute to the activation of cell-cycle inhibitors, inhibition of retinoblastoma protein (RB) phosphorylation, and cell-cycle arrest which is the main manifestation of cellular senescence. The production of various chemokines, inflammatory cytokines, growth factors, and extracellular matrix remodeling factors which are named “senescence-associated secretory phenotype” (SASP) is also another significant manifestation of cellular senescence. Cellular senescence can be divided into replicative senescence and stress-induced premature senescence(SIPS). (I) In replicative senescence, telomere shortening may trigger activation of ataxia telangiectasia mutated (ATM) or ataxia telangiectasia and RAD3-related protein (ATR) kinases, and result in p53 upregulation, and increased p21. (II) In stress-induced premature senescence, mitochondrial dysfunction and oxidative stress may activate the mitogen-activated protein kinase kinase (MKK3 and MKK6) pathway and their downstream effector p38, leading to the upregulation of p16, p53, and p21 level. DNA damage activates a signaling cascade via ATM/ATR kinases, p53 upregulation, and increased p21. In inflammation response, a component of the senescence-associated secretory phenotype (SASP) pathway named transforming growth factor-β (TGF-β), may upregulate p21 level through SMAD complexes. Lastly, oncogenic signaling or loss of tumor suppressors upregulates p16, p53, and p21 levels, mediated by RAS, MYC, and phosphoinositide 3-kinase (PI3K) and their downstream effectors ATM, ATR, and ARF.
